Mechanism(s) of action of curcumin in systemic LPS levels
Curcumin-mediated regulation of intestinal barrier function: The mechanism underlying its beneficial effects. Siddhartha S. Ghosh, et al. Tissue Barriers. 2018;6(1):e1425085. PMC5823546, F4

Mechanism(s) of action of curcumin in systemic LPS levels. Oral supplementation with curcumin increases the activity of intestinal alkaline phosphatase (IAP) enhancing luminal deactivation of LPS. De-phospho LPS acts as a TLR4 antagonist further reducing LPS-TLR4 interaction and downstream signaling resulting in reduced secretion of pro-inflammatory cytokine IL-1β. As a result LPS or IL-1β mediated activation of MAPK and subsequent phosphorylation and expression of tight junction proteins is attenuated. These modulatory effects of curcumin prevent the disruption of tight junction organization and decrease LPS-mediated increase in paracellular permeability. Additionally, curcumin is taken up by the intestinal epithelial cells and via binding to the vitamin D receptor initiates intracellular signaling events leading to an increase in the expression of tight junction proteins that reduce paracellular permeability. Luminal LPS is also translocated bound to chylomicrons and curcumin decreases cholesterol absorption by reducing the expression of apical cholesterol transporter NPC1L1 resulting in attenuated chylomicron secretion. This pathway may represent yet another mechanism by which curcumin can decrease systemic LPS levels. All events negatively or positively regulated by curcumin are indicated by “-“ or “+” sign in the green circles, respectively.

Candidate Homo sapiens genes, from OCR of the figure and alias matching: IRF6, IL16
